ecgonine (Homo sapiens): relations recorded in Recon X
Pathway Commons derived these pairs by rule from the database's reactions. Any PMIDs belong to those reactions, and may not test the pair.

ecgonine is produced from Pseudoecgonine [PMID 8572717]; ecgoninium methyl ester(1+) [PMID 8063807].
ecgonine is used to produce Pseudoecgonine [PMID 8572717].